MNXR179391: R145-RXN

Reaction: CPD-84 = 5-(methylsulfanyl)-D-ribulose 1-phosphate
Not balanced or not checked.
Compounds:
- CPD-84 (MNXM507062; seedM:cpd28787)
- 5-(methylsulfanyl)-D-ribulose 1-phosphate (MNXM737603; chebi:58548), C6H11O7PS, charge -2, SMILES CSC[C@@H](O)[C@@H](O)C(=O)COP(=O)([O-])[O-]

The same reaction in each source database:
- ModelSEED rxn30756 (R145-RXN; reac_601): methylthioribulose-1-phosphate = CPD-84
